An enzyme

Reaction
* S-adenosyl-L-methionine + jasmonate = S-adenosyl-L-homocysteine + methyl jasmonate

Reactions in KEGG
* S-Adenosyl-L-methionine + (-)-Jasmonic acid <=> S-Adenosyl-L-homocysteine + Methyl jasmonate (R05759)

Substrates
* S-adenosyl-L-methionine; jasmonate

Products
* S-adenosyl-L-homocysteine; methyl jasmonate

Pathways
* alpha-Linolenic acid metabolism (map00592)
* Biosynthesis of secondary metabolites (map01110)

Name of this enzyme: jasmonate O-methyltransferase
EC 2.1.1.141
Class: Transferases > Transferring one-carbon groups > Methyltransferases
Systematic name: S-adenosyl-L-methionine:jasmonate O-methyltransferase
Also called: jasmonic acid carboxyl methyltransferase

Comment
* 9,10-Dihydrojasmonic acid is a poor substrate for the enzyme. The enzyme does not convert 12-oxo-phytodienoic acid (a precursor of jasmonic acid), salicylic acid, benzoic acid, linolenic acid or cinnamic acid into their corresponding methyl esters. Enzyme activity is inhibited by the presence of divalent cations, e.g., Ca2+, Cu2+, Mg2+ and Zn2+.

Orthologs
* jasmonate O-methyltransferase (K08241): Arabidopsis JMT

History
* EC 2.1.1.141 created 2001

References
* Seo HS et al. Jasmonic acid carboxyl methyltransferase: a key enzyme for jasmonate-regulated plant responses. Proc Natl Acad Sci U S A 98:4788-93 (2001) PMID:11287667
